Nitrate regulatory genes in nitrate signaling
The Arabidopsis NLP7 gene regulates nitrate signaling via NRT1.1–dependent pathway in the presence of ammonium. Lufei Zhao, et al. Sci Rep. 2018;8:1487. PMC5784019, F6

Proposed model for the nitrate regulatory genes in the nitrate signaling. NLP7 regulates nitrate signaling upstream of NRT1.1 when NH4+ is present and may regulate an NRT1.1-independent pathway in the absence of NH4+ in nitrate signaling. NLP7 interacts with NRG2 and NRG2 works upstream of NRT1.1 when NH4+ is present and/or absent. NRT1.1 regulates CIPK8 and CIPK23 at the transcript level. CIPK23 can phosphorylate NRT1.1. These genes are all involved in regulating the expression of nitrate responsive genes.
